# ZNG1E
Organism: Homo sapiens
Identifier: Q5RIA9
Protein name: Zinc-regulated GTPase metalloprotein activator 1E

Regulation collected from pathway and interaction resources:
- AR (Androgen receptor) regulates transcription of ZNG1E [HTRIdb; PMID 20610535]
- FOXP3 (Forkhead box protein P3) regulates transcription of ZNG1E [HTRIdb; PMID 20554955]
- Binding partners, no direction known: UBE2E1 [HPRD, SPIKE; PMID 16169070, 17145710]

Intercellular roles and location: intracellular